Regulon: NrdR regulon
Species: Shewanella sediminis HAW-EB3
Database: RegPrecise 3
Biological process: Deoxyribonucleotide biosynthesis
Effector: Deoxyribonucleotides
Regulator family: NrdR
Regulator locus tag: Ssed_1272
Regulog: NrdR - Shewanellaceae
Regulator type: Transcription factor
Regulation mode: repressor
Size: 5 genes in 2 operons
Method: comparative genomics reconstruction; positions are relative to the first gene's start codon

Regulated operons:
- nrdA-nrdB-SO2417. Sites: ACACCATATATAGTGT at -164 (score 5.2); ACCATATATAGTGTGT at -162 (score 4.2). Genes: nrdA (Ssed_2306): Ribonucleotide reductase of class Ia (aerobic), alpha subunit (EC 1.17.4.1); nrdB (Ssed_2307): Ribonucleotide reductase of class Ia (aerobic), beta subunit (EC 1.17.4.1); SO2417 (Ssed_2308): Ferredoxin.
- nrdD-nrdG. Sites: ACGCAACATATTGTGC at -80 (score 4.2); ACACTATATGTGGTGT at -49 (score 5.1). Genes: nrdD (Ssed_1600): Ribonucleotide reductase of class III (anaerobic), large subunit (EC 1.17.4.2); nrdG (Ssed_1601): Ribonucleotide reductase of class III (anaerobic), activating protein (EC 1.97.1.4).
